Synthetic pathways towards 2-Cl (Pathway A) and 1-Cl (Pathway B) styrenyl benzimidazolium chloride salts. (b) Free radical polymerization of 2-Cl with AIBN as the radical initiator
Combined electrodeposition and electropolymerization method to produce surface-bound polystyrenyl NHC thin films. Jessica L. Bosso, et al. Chem Sci. 2026 Mar 10;17(17). PMC12994240, F2

(a) Synthetic pathways towards 2-Cl (Pathway A) and 1-Cl (Pathway B) styrenyl benzimidazolium chloride salts. (b) Free radical polymerization of 2-Cl with AIBN as the radical initiator
